A biosynthetic gene cluster
Organism: Streptomyces murayamaensis (NCBI taxon 224537)
Biosynthetic class: other
Locus: AB530136.1
Annotation: completeness unknown, quality questionable.

Genes, in cluster order
- BAJ08164.1 (401 aa, - strand): putative transcriptional regulatory protein
- nspT (BAJ08165.1; 381 aa, - strand): putative LuxR-family transcriptional regulator
- nspA (BAJ08166.1; 472 aa, + strand): putative FAD-dependent oxygenase. predicted role: biosynthetic, additional
- nspS (BAJ08167.1; 213 aa, + strand): putative NADP oxidoreductase
- BAJ08168.1 (406 aa, + strand): putative major facilitator family transporter. predicted role: transport
- nspR (BAJ08169.1; 322 aa, + strand): putative SARP-family transcriptional activator. predicted role: regulatory
- nspJ (BAJ08170.1; 428 aa, + strand): putative aspartokinase
- nspI (BAJ08171.1; 284 aa, + strand): DhnA-type aldolase
- nspH (BAJ08172.1; 367 aa, + strand): 3,4-AHBA synthase
- nspE (BAJ08173.1; 127 aa, + strand): copper chaperon. predicted role: biosynthetic; domains melC
- nspF (BAJ08174.1; 305 aa, + strand): o-aminophenol oxidase
- nspN (BAJ08175.1; 620 aa, + strand): amidotransferase. predicted role: biosynthetic, additional; domains GATase_7, Asn_synthase
- BAJ08176.1 (538 aa, + strand): putative carboxylesterase. predicted role: biosynthetic, additional
- BAJ08177.1 (334 aa, - strand): putative LacI-family transcriptional regulator. predicted role: regulatory

References: PMID 20676084, PMID 21

This cluster makes 4-hydroxy-3-nitrosobenzamide (MIBiG BGC0000885).

Compounds
- 4-hydroxy-3-nitrosobenzamide: C7H6N2O3, 166.0378 Da; SMILES NC(=O)C1=CC(N=O)=C(O)C=C1; database ids npatlas:NPA016795, pubchem:443631